Glutamate--cysteine ligase

Organism: Homo sapiens

Reactions catalysed:
Adenosine triphosphate + L-Glutamic acid + L-Cysteine => Adenosine diphosphate + Phosphoric acid + γ-Glutamylcysteine
L-Glutamic acid + Adenosine triphosphate + L-Cysteine => γ-Glutamylcysteine + Adenosine diphosphate ribose + Phosphate

Subunits:
Glutamate--cysteine ligase catalytic subunit (GCLC, UniProt P48506), EC 6.3.2.2
Glutamate--cysteine ligase regulatory subunit (GCLM, UniProt P48507)